A drug

## Properties
Component: Arsenic trioxide, Procaine hydrochloride, Hydrophilic ointment, Clove oil, Medicinal carbon

## Efficacy
Dental pulp devitalization agent

The drug described above: Arsenical paste (JP18)
KEGG drug D06816

## Classification
Drugs listed in the Japanese Pharmacopoeia > Chemicals

## Cross-references
PubChem: 47208467
